Best2 (MGI:MGI:2387588)
GO-CAM causal activity model. Organism: Mus musculus.

Annotated activities:
- Best2 has chloride channel activity [PMID 16707793]
- Best2 acts causally upstream of or within chloride transport [PMID 16707793]